CCNA1: pathway-derived functional interactions
Reactome functional interaction network. Organism: Homo sapiens.

CCNA1 is acted on by [activation, same complex, same reaction] CDK4.
CCNA1 is acted on by [activation] PTPN11.
CCNA1 is acted on by [expression control] ATF1, ATF2, ATF3, CREB1, CREM, MYBL2, SP1.
CCNA1 is functionally linked, without direction, to [same complex, shared input] CDK1.
CCNA1 is functionally linked, without direction, to [same complex] PSMC5, RUVBL1, USP37.
CCNA1 is functionally linked, without direction, to [same reaction] RB1.